Enterobacterial common antigen biosynthesis in Escherichia coli O17:K52:H18 (strain UMN026 / ExPEC)

Class: Bacterial outer membrane biogenesis

Member: TDP-N-acetylfucosamine:lipid II N-acetylfucosaminyltransferase, gene wecF (ECUMN_4318), UniProt B7NF98, EC 2.4.1.325
  beta-D-ManNAcA-(1->4)-alpha-D-GlcNAc-di-trans,octa-cis-undecaprenyl diphosphate + dTDP-4-acetamido-4,6-dideoxy-alpha-D-galactose = alpha-D-FucNAc4-(1->4)-beta-D-ManNAcA-(1->4)-D-GlcNAc-undecaprenyl diphosphate + dTDP + H(+) [RHEA:28759]
  Location: Cell inner membrane; Peripheral membrane protein
  Evidence for the pathway: by sequence model
Member: UDP-N-acetyl-D-mannosaminuronic acid transferase, gene wecG (ECUMN_4320), UniProt B7NFA0, EC 2.4.1.180
  UDP-N-acetyl-alpha-D-mannosaminouronate + N-acetyl-alpha-D-glucosaminyl-di-trans,octa-cis-undecaprenyl diphosphate = beta-D-ManNAcA-(1->4)-alpha-D-GlcNAc-di-trans,octa-cis-undecaprenyl diphosphate + UDP + H(+) [RHEA:28366]
  Function: Catalyzes the synthesis of Und-PP-GlcNAc-ManNAcA (Lipid II), the second lipid-linked intermediate involved in enterobacterial common antigen (ECA) synthesis.
  Evidence for the pathway: by sequence model
Member: Probable ECA polymerase, gene wzyE (ECUMN_4319), UniProt B7NF99
  Location: Cell inner membrane; Multi-pass membrane protein
  Function: Probably involved in the polymerization of enterobacterial common antigen (ECA) trisaccharide repeat units.
  Evidence for the pathway: by sequence model
